SNW1 (SNW domain containing 1)
Signalling relations curated in SPIKE. Organism: Homo sapiens.

- Interacts with: OCLN (Y2H) [PMID 16616143]; SMAD3 [PMID 11278756]; SMAD2 [PMID 11278756]; NOTCH3 [PMID 11404076]; NOTCH1 (Y2H) [PMID 10713164, 17145710]; KPNA6 (IP) [PMID 16713569]; ASCC2 (IP) [PMID 16169070]; KPNA5 (IP) [PMID 16713569]; NCOR2 (Y2H) [PMID 10713164, 17145710]; RBPJ (Y2H) [PMID 10713164, 17145710]